Receptor: MPZ
Organism: Homo sapiens
Protein name: Myelin protein P0

Ligands in cell-cell communication lists:
MPZ (Myelin protein P0): listed by CellChatDB v2, ConnectomeDB2025, NicheNet v1, NicheNet v2; MPZ signalling; cell-cell contact; KEGG: hsa04514; PMID 37542466
FCGR2A (Low affinity immunoglobulin gamma Fc region receptor II-a): listed by Cellinker (via LIANA)
NFASC (Neurofascin): listed by NicheNet v1; predicted